A KEGG ortholog group

## Diseases
* Cerebellofaciodental syndrome (H02271)

## Functional classification
* KEGG Orthology (KO) > Brite Hierarchies > Protein families: genetic information processing > Transcription machinery
* Transcription machinery > Eukaryotic type > RNA polymerase III system > Basal transcription factors > TFIIIB

Name of this ortholog: transcription factor IIIB 90 kDa subunit
KEGG ortholog K15196
Symbol: BRF1, GTF3B

## Genes in model organisms
* Homo sapiens (human): BRF1
* Mus musculus (house mouse): Brf1
* Drosophila melanogaster (fruit fly): Brf
* Caenorhabditis elegans (nematode): brf-1
* Saccharomyces cerevisiae (budding yeast): BRF1
* Arabidopsis thaliana (thale cress): MEE65, AT2G45100, AT3G09360
* Rattus norvegicus (rat): Brf1
* Danio rerio (zebrafish): brf1b, brf1a
* Schizosaccharomyces pombe (fission yeast): brf1
* Oryza sativa japonica (Japanese rice): 4338362

## References
* Desai N et al. Two steps in Maf1-dependent repression of transcription by RNA polymerase III. J Biol Chem 280:6455-62 (2005) doi:10.1074/jbc.M412375200
* Willis IM. A universal nomenclature for subunits of the RNA polymerase III transcription initiation factor TFIIIB. Genes Dev 16:1337-8 (2002) doi:10.1101/gad.998102
